A KEGG ortholog group

## Reactions catalysed
* 2 S-Adenosyl-L-methionine + Sarcosine <=> 2 S-Adenosyl-L-homocysteine + Betaine (R10061)

## Pathways
* Glycine, serine and threonine metabolism (map00260)
* Metabolic pathways (map01100)

## Functional classification
* Enzymes > 2. Transferases > 2.1  Transferring one-carbon groups > 2.1.1  Methyltransferases > 2.1.1.157  this ortholog

The ortholog described above: sarcosine/dimethylglycine N-methyltransferase
KEGG ortholog K18897
Symbol: sdmt
EC: 2.1.1.157

## Cross-references
* GO: 0052730 0052729

## References
* Nyyssola A et al. Extreme halophiles synthesize betaine from glycine by methylation. J Biol Chem 275:22196-201 (2000) doi:10.1074/jbc.M910111199
